Deferoxamine Drug Metabolism Action Pathway (PW144857)

Organism: Homo sapiens
Category: Drug Action

Compounds and other labels in the diagram
Deferoxamine